Streptomycin biosynthesis in an organism that the file does not name
Subsystem of OptFlux repository model iMF721, a genome-scale metabolic model of an organism that the file does not name. It holds 3 reactions and 4 genes.
The model file names no subsystems; reactions are grouped by the subsystem or pathway that their identifiers have in BiGG, VMH, KEGG or MetaCyc, so a group may be only a fragment of its pathway.

- Glucose-1-phosphate + TTP <-> PPi + dTDPglucose in the cytosol. dTTP:alpha-D-glucose-1-phosphate thymidylyltransferase (EC 2.7.7.33), encoded by PSHAa2630.
- H2O + Inositol 3-phosphate -> Phosphate + H+ + L-Inositol in the cytosol. 1D-myo-Inositol 3-phosphate phosphahydrolase (EC 3.1.3.25), encoded by PSHAa0323 and PSHAa0208.
- ATP + D-Glucose <-> ADP + D-glucose-6-phosphate in the cytosol. ATP:D-glucose 6-phosphotransferase (EC 2.7.1.2), encoded by PSHAa1364.

Genes: PSHAa2630, PSHAa0323, PSHAa0208, PSHAa1364